MNXR172058: unspecific monooxygenase

Reaction: 4-aminophenol + NADP(+) + H2O = H(+) + O2 + NADPH + aniline
Mass and charge balanced.
Compounds:
- 4-aminophenol (MNXM1712; chebi:17602), C6H7NO, charge 0, SMILES NC1=CC=C(O)C=C1
- NADP(+) (MNXM5; chebi:58349), C21H25N7O17P3, charge -3, SMILES NC(=O)C1=CC=C[N+]([C@@H]2O[C@H](COP(=O)([O-])OP(=O)([O-])OC[C@H]3O[C@@H](N4C=NC5=C4N=CN=C5N)[C@H](OP(=O)([O-])[O-])[C@@H]3O)[C@@H](O)[C@H]2O)=C1
- H2O (WATER; mnx:WATER), H2O, charge 0, SMILES [H]O[H]
- H(+) (MNXM1; mnx:PROTON), H, charge 1, SMILES [H+]
- O2 (MNXM735438; chebi:15379), O2, charge 0, SMILES O=O
- NADPH (MNXM738702; chebi:57783), C21H26N7O17P3, charge -4, SMILES NC(=O)C1=CN([C@@H]2O[C@H](COP(=O)([O-])OP(=O)([O-])OC[C@H]3O[C@@H](N4C=NC5=C4N=CN=C5N)[C@H](OP(=O)([O-])[O-])[C@@H]3O)[C@@H](O)[C@H]2O)C=CC1
- aniline (MNXM741; chebi:17296), C6H7N, charge 0, SMILES NC1=CC=CC=C1
EC numbers: 1.14.14.1 (unspecific monooxygenase)

The same reaction in each source database:
- SABIO-RK 14156: H+ + NADPH + O2 + Aniline = H2O + NADP+ + 4-Hydroxyaniline
